Challenges and solutions for future research on the cGAS-STING signaling pathway in tumor treatment
The cGAS-STING pathway in cancer immunity: dual roles, therapeutic strategies, and clinical challenges. Beilei Yue, et al. Essays Biochem. 2025 Mar;69(2). PMC12204001, F4

Part I: The use of STING agonists has the problem of poor targeting, which can induce systemic inflammatory responses, and cause damage to the cells. Developing new STING agonists with better specificity can improve their pharmacokinetic properties and reduce off-target effects. Identification of biomarkers enables STING-targeted therapies to be more refined and targeted. Distinguish which patients are better candidates for targeted STING therapy to make the treatment more effective and safer. Part II: There is genetic and phenotypic heterogeneity in tumor cells, and a single treatment method cannot solve the treatment resistance caused by tumor heterogeneity, and it is necessary to combine different treatment strategies to improve the treatment effect. Part III: The bioavailability of STING agonists is poor. It is rapidly degraded in the body and cannot be efficiently taken up by cells. The use of extracellular vesicles, organic polymers, and other materials to deliver agonists can effectively solve this problem. Created with Figdraw. STING, stimulator of interferon genes

Possible Homo sapiens genes, matched automatically to the figure's text: IFNA1, STING1, PDCD1, RPL17, CD274
